Caption: Interconnected signaling pathways in UPEC. Autoinducer-2 (AI-2) mediated quorum sensing and a pathway involving bacterial adrenergic signaling. In the pathway on the left, S-adenosylmethionine (SAM) is converted via S-adenosylhomocysteine (SAH) and S-ribosylhomocysteine (SRH) to 4,5-dihydroxy-2,3-pentanedione (DPD) through the action of the enzyme LuxS. DPD then spontaneously cyclizes to form AI-2, a quorum-sensing molecule released in the milieu and recognized by the LsrABC type transporter. Once internalized and phosphorylated, it (i) releases the LsrR-mediated repression of the Lsr operon, thus allowing further AI-2 import, and (ii) induces the expression of genes involved in drug resistance, aggregation and adhesion. Concurrently, the pathway on the right shows how Autoinducer-3 (AI-3) and the host neurohormones Epinephrine (E) and Norepinephrine (NE) are detected by the membrane-bound sensor kinase QseC. Activation of QseC leads to the phosphorylation of the response regulator QseB. Phosphorylated (activated) QseB, in turn, regulates key processes such as flagellar motility, adhesion, virulence, and biofilm formation. Together, these pathways demonstrate how UPEC integrates signals from its own population density (AI-2 and AI-3) and from the host (E, NE) to coordinate complex physiological and virulence responses, including those processes governing biofilm formation
Paper: Bioinformatics-Driven, Plant-Based Antibiotic Research Against Quorum Sensing and Biofilm Formation in Pseudomonas aeruginosa and Escherichia coli Multiresistant Microbes. Serena Rosignoli, et al. Biomolecules. 2026 Feb;16(2). PMC12938168, F5
Pathway figure: Interconnected signaling pathways in UPEC
